SynGO synapse annotation of Rab10
Organism: Rattus norvegicus
Type: Gene Ontology causal activity model
Rationale: Rab10 was detected by mass spectrometry on highly purified synaptic vesicles. This was further validated using anti-Rab10 antibody by immunoblotting and by staining of GFP-Rab10 with synaptophysin in transiently transfected hippocampal neurons. The presence of Rab10 in synaptic vesicles was separately identified in another study (Takamori et al., 2006; PMID 17110340) by mass spectrometry.. Experimental description: Legend to Figure 2 "Enrichment profiles of Rab GTPases on purified SVs isolated from rat brain homogenates, determined by quantitative immunoblotting." 20/2/2017 Pim: Species of Rab10 OE construct used in Fig.3 is not stated in the M&M. Table 1 and Fig.2 are sufficient to claim the selected term, however, and species is set to Rat.

Annotated activities:
1. activity of Rab10 [cell fractionation, cell-based assay, immunodetection assay, mass spectrometry, over expression analysis, qualitative western immunoblotting, wide-field fluorescence microscopy: PMID 20926670]
   occurs in: synaptic vesicle membrane (part of cerebral hemisphere) [PMID 20926670]
2. activity of Rab10 [cell fractionation, cell-based assay, immunodetection assay, mass spectrometry, over expression analysis, qualitative western immunoblotting, wide-field fluorescence microscopy: PMID 20926670]
   occurs in: synaptic vesicle membrane (part of hippocampal formation) [PMID 20926670]

Gene products: Rab10